Reaction: Chondroitin sulfate D (GlcNAc6S-GlcA2S) precursor 2 + adenosine 3',5'-bisphosphate = 3'-phosphoadenylyl sulfate + Chondroitin sulfate C (GalNAc6S-GlcA) and D (GlcNAc6S-GlcA2S), precursor 1
Not balanced or not checked.
Compounds:
- Chondroitin sulfate D (GlcNAc6S-GlcA2S) precursor 2 (MNXM10947; biggM:cs_d_pre2)
- adenosine 3',5'-bisphosphate (MNXM1103458; chebi:58343), C10H11N5O10P2, charge -4, SMILES NC1=NC=NC2=C1N=CN2[C@@H]1O[C@H](COP(=O)([O-])[O-])[C@@H](OP(=O)([O-])[O-])[C@H]1O
- 3'-phosphoadenylyl sulfate (MNXM1104555; chebi:58339), C10H11N5O13P2S, charge -4, SMILES NC1=NC=NC2=C1N=CN2[C@@H]1O[C@H](COP(=O)([O-])OS(=O)(=O)[O-])[C@@H](OP(=O)([O-])[O-])[C@H]1O
- Chondroitin sulfate C (GalNAc6S-GlcA) and D (GlcNAc6S-GlcA2S), precursor 1 (MNXM147064; biggM:cs_c_d_e_pre1)

The same reaction in each source database:
- BiGG: H+ + Chondroitin sulfate D (GlcNAc6S-GlcA2S) precursor 2 + Adenosine 3',5'-bisphosphate = Chondroitin sulfate C (GalNAc6S-GlcA) and D (GlcNAc6S-GlcA2S), precursor 1 + 3'-Phosphoadenylyl sulfate

Names: Chondroitin 2-sulfotransferase, Golgi

Source identifiers: BiGG S2T1g
MetaNetX MNXR104155
